Reaction: 5 Glycyl-tRNA(Gly) + undecaprenyldiphospho-N-acetyl-(N-acetyl-D-glucosaminyl)muramoyl-L-alanyl-D-glutaminyl-meso-2,6-diaminopimeloyl-D-alanyl-D-alanine = undecaprenyldiphospho-N-acetyl-(N-acetylglucosaminyl)muramoyl-L-alanyl-D-glutaminyl-meso-2-amino-6-(glycyl)5aminopimeloyl-D-alanyl-D-alanine + 5 a tRNAGly
Not balanced or not checked.
Compounds:
- Glycyl-tRNA(Gly) (MNXM741183; seedM:cpd12100)
- undecaprenyldiphospho-N-acetyl-(N-acetyl-D-glucosaminyl)muramoyl-L-alanyl-D-glutaminyl-meso-2,6-diaminopimeloyl-D-alanyl-D-alanine (MNXM88508; chebi:27536)
- undecaprenyldiphospho-N-acetyl-(N-acetylglucosaminyl)muramoyl-L-alanyl-D-glutaminyl-meso-2-amino-6-(glycyl)5aminopimeloyl-D-alanyl-D-alanine (MNXM88511; chebi:28760)
- a tRNAGly (MNXM90340; metacycM:GLY-tRNAs), C28H34N11O21P3*, charge -3, SMILES [*]OP(=O)([O-])OC[C@H]1O[C@@H](N2C=CC(N)=NC2=O)[C@H](O)[C@@H]1OP(=O)([O-])OC[C@H]1O[C@@H](N2C=CC(N)=NC2=O)[C@H](O)[C@@H]1OP(=O)([O-])OC[C@H]1O[C@@H](N2C=NC3=C(N)N=CN=C32)[C@H](O)[C@@H]1O

The same reaction in each source database:
- ModelSEED: Undecaprenyl-diphospho-N-acetylmuramoyl-(N-acetylglucosamine)-L-alanyl-D-glutaminyl-meso-2,6-diaminopimeloyl-D-alanyl-D-alanine + 5 Glycyl-tRNA(Gly) = 5 H+ + Undecaprenyl-diphospho-N-acetylmuramoyl-(N-acetylglucosamine)-L- alanyl-D-glutaminyl-meso-2,6-diaminopimeloyl-(glycyl)5-D-alanyl-D- alanine + 5 tRNA(Gly)

Names: L-Alanyl-tRNA:UDP-N-acetylmuramoyl-L-alanyl-D-glutamyl-L-lysyl-D-; alanyl-D-alanine N6-alanyltransferase; UDP-N-acetylmuramoylpentapeptide-lysine N(6)-alanyltransferase
EC numbers: 2.3.2.10 (UDP-N-acetylmuramoylpentapeptide-lysine N(6)-alanyltransferase)
Source identifiers: ModelSEED rxn06838
MetaNetX MNXR135387
